Curated chemical-gene interactions, Comparative Toxicogenomics Database
Organism: organism not stated

Interactions in context:
- the compound binds to and results in decreased activity of DRD1 protein (PMID 14498848)

Compound: odapipam (MeSH C075357)
